Creosote
Homo sapiens, Comparative Toxicogenomics Database, MeSH D003407

Creosote affects the expression of mRNA:
- CYP1A1 (PMID 1306096)
